Curated chemical-gene interactions, Comparative Toxicogenomics Database
Organism: organism not stated

Interactions in context:
- the compound binds to and results in increased activity of CHRNA4 protein (PMID 19139119)
- the compound binds to and results in increased activity of [CHRNA4 protein binds to CHRNB2 protein] (PMID 17115136)

Compound: TC 2559 (MeSH C419442)
